8-Hydroxy-2'-Deoxyguanosine
Homo sapiens, Comparative Toxicogenomics Database, MeSH D000080242

8-Hydroxy-2'-Deoxyguanosine results in decreased activity of protein:
- DNMT1 (PMID 33052562)

Interactions in context:
- AGT protein modified form results in increased abundance of 8-Hydroxy-2'-Deoxyguanosine (PMID 30354818)
- APEX1 gene SNP affects the abundance of 8-Hydroxy-2'-Deoxyguanosine (PMID 19896490)
- [CACUL1 gene SNP affects the susceptibility to [Endocrine Disruptors results in increased abundance of Triclosan]] which affects the abundance of 8-Hydroxy-2'-Deoxyguanosine (PMID 34619205)
- [Eugenol co-treated with Copper co-treated with CYP2D6 protein] results in increased abundance of 8-Hydroxy-2'-Deoxyguanosine (PMID 15576237)
- DNMT1 gene SNP affects the abundance of 8-Hydroxy-2'-Deoxyguanosine (PMID 19896490)
- DNMT3B gene SNP affects the abundance of 8-Hydroxy-2'-Deoxyguanosine (PMID 19896490)
- GLRX gene SNP affects the abundance of 8-Hydroxy-2'-Deoxyguanosine (PMID 19896490)
- OGG1 protein results in increased cleavage of 8-Hydroxy-2'-Deoxyguanosine (PMID 19193190)
- thymidine glycol inhibits the reaction [OGG1 protein results in increased cleavage of 8-Hydroxy-2'-Deoxyguanosine] (PMID 19193190)
- thymidine glycol promotes the reaction [OGG1 protein results in increased cleavage of 8-Hydroxy-2'-Deoxyguanosine] (PMID 19193190)
- [[Arachidonic Acid results in increased activity of PTGS1 protein] which results in increased susceptibility to 3,4-Methylenedioxyamphetamine] which results in increased abundance of 8-Hydroxy-2'-Deoxyguanosine (PMID 21163909)
- [[Arachidonic Acid results in increased activity of PTGS1 protein] which results in increased susceptibility to Methamphetamine] which results in increased abundance of 8-Hydroxy-2'-Deoxyguanosine (PMID 21163909)
- [[Arachidonic Acid results in increased activity of PTGS2 protein] which results in increased susceptibility to 3,4-Methylenedioxyamphetamine] which results in increased abundance of 8-Hydroxy-2'-Deoxyguanosine (PMID 21163909)
- [[Arachidonic Acid results in increased activity of PTGS2 protein] which results in increased susceptibility to Methamphetamine] which results in increased abundance of 8-Hydroxy-2'-Deoxyguanosine (PMID 21163909)
- [SNX25 gene SNP affects the susceptibility to [Endocrine Disruptors results in increased abundance of Triclosan]] which affects the abundance of 8-Hydroxy-2'-Deoxyguanosine (PMID 34619205)
- TXNRD1 gene SNP affects the abundance of 8-Hydroxy-2'-Deoxyguanosine (PMID 19896490)
- TXNRD2 gene SNP affects the abundance of 8-Hydroxy-2'-Deoxyguanosine (PMID 19896490)

Effects on cell and tissue processes:
- 2,2'-(hydroxynitrosohydrazono)bis-ethanamine inhibits the reaction [pimagedine inhibits the reaction [[Asbestos, Crocidolite results in increased cellular response to DNA damage stimulus] which results in increased abundance of 8-Hydroxy-2'-Deoxyguanosine]], in A549 Cells (PMID 8579364)
- Acetylcysteine inhibits the reaction [[Antimycin A results in increased cellular response to DNA damage stimulus] which results in increased abundance of 8-Hydroxy-2'-Deoxyguanosine], in Tongue, Cell Line, Tumor (PMID 32662599)
- [Acrolein results in increased cellular response to DNA damage stimulus] which results in increased abundance of 8-Hydroxy-2'-Deoxyguanosine, in Bronchi, Epithelial Cells, Cell Line (PMID 34958888)
- [Antimycin A results in increased cellular response to DNA damage stimulus] which results in increased abundance of 8-Hydroxy-2'-Deoxyguanosine, in Gingiva, Cell Line, Tumor (PMID 32662599)
- [Antimycin A results in increased cellular response to DNA damage stimulus] which results in increased abundance of 8-Hydroxy-2'-Deoxyguanosine, in Tongue, Cell Line, Tumor (PMID 32662599)
- [Asbestos, Crocidolite results in increased cellular response to DNA damage stimulus] which results in increased abundance of 8-Hydroxy-2'-Deoxyguanosine, in A549 Cells (PMID 8579364)
- [Cisplatin results in increased cellular response to DNA damage stimulus] which results in increased abundance of 8-Hydroxy-2'-Deoxyguanosine, in Kidney Tubules, Proximal, Cell Line (PMID 25806124)
- [Colchicine results in increased cellular response to DNA damage stimulus] which results in increased abundance of 8-Hydroxy-2'-Deoxyguanosine, in Prostate, Cell Line, Tumor (PMID 33684465)
- [cyanoginosin LR results in increased cellular response to DNA damage stimulus] which results in increased abundance of 8-Hydroxy-2'-Deoxyguanosine, in Liver, Cell Line (PMID 30940545)
- Deferoxamine inhibits the reaction [[Asbestos, Crocidolite results in increased cellular response to DNA damage stimulus] which results in increased abundance of 8-Hydroxy-2'-Deoxyguanosine], in A549 Cells (PMID 8579364)
- [Diethylhexyl Phthalate results in increased cellular response to DNA damage stimulus] which results in increased abundance of 8-Hydroxy-2'-Deoxyguanosine, in Hep G2 Cells, Intracellular Space (PMID 34822940)
- [di-n-octyl phthalate results in increased cellular response to DNA damage stimulus] which results in increased abundance of 8-Hydroxy-2'-Deoxyguanosine, in Hep G2 Cells, Intracellular Space (PMID 34822940)
- GCLC protein inhibits the reaction [[cyanoginosin LR results in increased cellular response to DNA damage stimulus] which results in increased abundance of 8-Hydroxy-2'-Deoxyguanosine], in Liver, Cell Line (PMID 30940545)
- [Hydrogen Peroxide results in increased cellular response to DNA damage stimulus] which results in increased abundance of 8-Hydroxy-2'-Deoxyguanosine, in HEK293 Cells (PMID 23940045)
- [hydroquinone results in increased cellular response to DNA damage stimulus] which results in increased abundance of 8-Hydroxy-2'-Deoxyguanosine, in HEK293 Cells (PMID 23940045)
- [[Lapatinib metabolite results in increased cellular response to UV] which results in increased cellular response to DNA damage stimulus] which results in increased abundance of 8-Hydroxy-2'-Deoxyguanosine, in Dermis, Fibroblasts (PMID 32815004)
- [Methylene Chloride results in increased cellular response to DNA damage stimulus] which results in increased abundance of 8-Hydroxy-2'-Deoxyguanosine, in Bile Ducts, Epithelial Cells, Cell Line, Transformed (PMID 34280354)
- N-(oxo-5,6-dihydrophenanthridin-2-yl)-N,N-dimethylacetamide hydrochloride inhibits the reaction [[Cisplatin results in increased cellular response to DNA damage stimulus] which results in increased abundance of 8-Hydroxy-2'-Deoxyguanosine], in Kidney Tubules, Proximal, Cell Line (PMID 25806124)
- pimagedine inhibits the reaction [[Asbestos, Crocidolite results in increased cellular response to DNA damage stimulus] which results in increased abundance of 8-Hydroxy-2'-Deoxyguanosine], in A549 Cells (PMID 8579364)
- SFPQ protein affects the reaction [[sodium arsenite affects cellular response to DNA damage stimulus] which results in increased abundance of 8-Hydroxy-2'-Deoxyguanosine], in Hepatocytes, Cell Line (PMID 32066060)
- [sodium arsenite affects cellular response to DNA damage stimulus] which results in increased abundance of 8-Hydroxy-2'-Deoxyguanosine, in Hepatocytes, Cell Line (PMID 32066060)
- [[Diethylhexyl Phthalate results in increased abundance of mono(2-ethyl-5-hydroxyhexyl) phthalate] which results in increased cellular response to oxidative stress] which results in increased abundance of 8-Hydroxy-2'-Deoxyguanosine, in Urine (PMID 38503103)
- [[Diethylhexyl Phthalate results in increased abundance of mono-(2-ethylhexyl)phthalate] which results in increased cellular response to oxidative stress] which results in increased abundance of 8-Hydroxy-2'-Deoxyguanosine, in Urine (PMID 38503103)
- [[Phthalic Acids results in increased abundance of di-n-octyl phthalate metabolite] which results in increased cellular response to oxidative stress] which results in increased abundance of 8-Hydroxy-2'-Deoxyguanosine, in Urine (PMID 33052911)
- [sodium arsenite affects cellular response to UV] which results in increased abundance of 8-Hydroxy-2'-Deoxyguanosine, in Keratinocytes, Cells, Cultured (PMID 31152818)
- Uric Acid inhibits the reaction [[sodium arsenite affects cellular response to UV] which results in increased abundance of 8-Hydroxy-2'-Deoxyguanosine], in Keratinocytes, Cells, Cultured (PMID 31152818)
- [Asbestos, Crocidolite affects deoxyguanosine metabolic process] which results in decreased abundance of 8-Hydroxy-2'-Deoxyguanosine, in Epithelial Cells, Cell Line (PMID 9111221)
- [bisphenol A results in increased detection of oxidative stress] which results in increased abundance of 8-Hydroxy-2'-Deoxyguanosine, in Kidney Tubules, Proximal, Epithelial Cells, Cells, Cultured (PMID 36206637)
- [Capsaicin results in increased detection of oxidative stress] which results in increased abundance of 8-Hydroxy-2'-Deoxyguanosine, in Hep G2 Cells (PMID 34939720)
- [Capsaicin results in increased detection of oxidative stress] which results in increased abundance of 8-Hydroxy-2'-Deoxyguanosine, in Hepatocytes, Cell Line (PMID 34939720)
- [Diethylhexyl Phthalate results in increased detection of oxidative stress] which results in increased abundance of 8-Hydroxy-2'-Deoxyguanosine, in Hep G2 Cells, Intracellular Space (PMID 34822940)
- [di-n-octyl phthalate results in increased detection of oxidative stress] which results in increased abundance of 8-Hydroxy-2'-Deoxyguanosine, in Hep G2 Cells, Intracellular Space (PMID 34822940)
- [Glucose results in increased detection of oxidative stress] which results in increased abundance of 8-Hydroxy-2'-Deoxyguanosine, in Kidney Glomerulus, Endothelial Cells (PMID 34464088)
- Telmisartan inhibits the reaction [[Glucose results in increased detection of oxidative stress] which results in increased abundance of 8-Hydroxy-2'-Deoxyguanosine], in Kidney Glomerulus, Endothelial Cells (PMID 34464088)
- [[tetramethylpyrazine co-treated with evodiamine] results in increased detection of oxidative stress] which results in increased abundance of 8-Hydroxy-2'-Deoxyguanosine, in Endometrium, Stromal Cells (PMID 39486648)
- [Aflatoxin B1 co-treated with Benzo(a)pyrene] promotes the reaction [[CYP1A1 protein results in increased DNA catabolic process, endonucleolytic] which results in increased abundance of 8-Hydroxy-2'-Deoxyguanosine], in Bronchi, Epithelial Cells, Cell Line, Transformed, Intracellular Space (PMID 38382706)
- Aflatoxin B1 promotes the reaction [[CYP1A1 protein results in increased DNA catabolic process, endonucleolytic] which results in increased abundance of 8-Hydroxy-2'-Deoxyguanosine], in Bronchi, Epithelial Cells, Cell Line, Transformed, Intracellular Space (PMID 38382706)
- Benzo(a)pyrene promotes the reaction [[CYP1A1 protein results in increased DNA catabolic process, endonucleolytic] which results in increased abundance of 8-Hydroxy-2'-Deoxyguanosine], in Bronchi, Epithelial Cells, Cell Line, Transformed, Intracellular Space (PMID 38382706)
- [bisphenol A results in increased DNA catabolic process, endonucleolytic] which results in increased abundance of 8-Hydroxy-2'-Deoxyguanosine, in Colon, Cell Line (PMID 36633214)
- [CYP1A1 protein results in increased DNA catabolic process, endonucleolytic] which results in increased abundance of 8-Hydroxy-2'-Deoxyguanosine, in Bronchi, Epithelial Cells, Cell Line, Transformed, Intracellular Space (PMID 38382706)
- diphenyleneiodonium inhibits the reaction [[bisphenol A results in increased DNA catabolic process, endonucleolytic] which results in increased abundance of 8-Hydroxy-2'-Deoxyguanosine], in Colon, Cell Line (PMID 36633214)
- Melatonin inhibits the reaction [[bisphenol A results in increased DNA catabolic process, endonucleolytic] which results in increased abundance of 8-Hydroxy-2'-Deoxyguanosine], in Colon, Cell Line (PMID 36633214)
- [Particulate Matter results in increased DNA catabolic process, endonucleolytic] which results in increased abundance of 8-Hydroxy-2'-Deoxyguanosine, in B-Lymphocytes, Cell Line (PMID 23567252)
- [Particulate Matter results in increased DNA catabolic process, endonucleolytic] which results in increased abundance of 8-Hydroxy-2'-Deoxyguanosine, in A549 Cells (PMID 23567252)
- [thallium acetate results in increased DNA catabolic process, endonucleolytic] which results in increased abundance of 8-Hydroxy-2'-Deoxyguanosine, in Colon, Cell Line (PMID 36745568)
- [Vehicle Emissions results in increased DNA catabolic process, endonucleolytic] which results in increased abundance of 8-Hydroxy-2'-Deoxyguanosine, in B-Lymphocytes, Cell Line (PMID 23567252)
- [Vehicle Emissions results in increased DNA catabolic process, endonucleolytic] which results in increased abundance of 8-Hydroxy-2'-Deoxyguanosine, in A549 Cells (PMID 23567252)
- [2-(4-amino-3-methylphenyl)-5-fluorobenzothiazole results in increased DNA metabolic process] which results in increased abundance of 8-Hydroxy-2'-Deoxyguanosine, in Breast, Cell Line, Tumor (PMID 25781201)
- [Benzo(a)pyrene results in increased DNA metabolic process] which results in increased abundance of 8-Hydroxy-2'-Deoxyguanosine, in Breast, Epithelial Cells, Cells, Cultured (PMID 25781201)
- [[Buthionine Sulfoximine co-treated with Hydrogen Peroxide] results in increased DNA metabolic process] which results in increased abundance of 8-Hydroxy-2'-Deoxyguanosine, in Breast, Cell Line, Tumor (PMID 25781201)
- [Pyruvaldehyde results in increased DNA metabolic process] which results in increased abundance of 8-Hydroxy-2'-Deoxyguanosine, in Neural Stem Cells, Cell Line, Tumor (PMID 25933243)
- sulforaphane inhibits the reaction [[Pyruvaldehyde results in increased DNA metabolic process] which results in increased abundance of 8-Hydroxy-2'-Deoxyguanosine], in Neural Stem Cells, Cell Line, Tumor (PMID 25933243)
- [[2,2',4,4'-tetrabromodiphenyl ether co-treated with [sodium arsenite results in increased abundance of Arsenic]] results in increased DNA modification] which results in increased abundance of 8-Hydroxy-2'-Deoxyguanosine, in Liver, Cell Line, Transformed (PMID 39922519)
- 2-acetoxy-5-(2-4-(trifluoromethyl)phenethylamino)benzoic acid inhibits the reaction [[Lipopolysaccharides results in increased DNA modification] which results in increased abundance of 8-Hydroxy-2'-Deoxyguanosine], in Pancreatic Ducts, Epithelial Cells, Cell Line, Tumor (PMID 22575522)
- [4-chromone analog results in increased DNA modification] which results in increased abundance of 8-Hydroxy-2'-Deoxyguanosine, in Gingiva, Cell Line, Tumor (PMID 30256521)
- [5,21 - 12,17-dimetheneo-18H-dibenzo(i,o)pyrrolo(3,4-1)(1,8)diazacyclohexandecine-18,10(19H)dione,8((dimethylamino)methyl)-6,7,8,9,10,11-hexahydro,monomethanesulfonate inhibits the reaction [Glucose results in increased DNA modification]] which results in increased abundance of 8-Hydroxy-2'-Deoxyguanosine, in Human Umbilical Vein Endothelial Cells, Cells, Cultured (PMID 16285992)
- [Aluminum Hydroxide results in increased DNA modification] which results in increased abundance of 8-Hydroxy-2'-Deoxyguanosine, in Neurons, Cell Line, Tumor (PMID 36411272)
- [[amyloid beta-protein (1-40) co-treated with Lead] results in increased DNA modification] which results in increased abundance of 8-Hydroxy-2'-Deoxyguanosine, in Microglia, Cell Line, Transformed (PMID 38700421)
- [[amyloid beta-protein (25-35) co-treated with amyloid beta-protein (1-40) co-treated with Lead] results in increased DNA modification] which results in increased abundance of 8-Hydroxy-2'-Deoxyguanosine, in Microglia, Cell Line, Transformed (PMID 38700421)
- [[amyloid beta-protein (25-35) co-treated with Lead] results in increased DNA modification] which results in increased abundance of 8-Hydroxy-2'-Deoxyguanosine, in Microglia, Cell Line, Transformed (PMID 38700421)
- [Arsenic results in increased DNA modification] which results in increased abundance of 8-Hydroxy-2'-Deoxyguanosine, in Lymphocytes, Cell Line (PMID 35490796)
- [[arsenic trichloride results in increased abundance of Arsenic] which results in increased DNA modification] which results in increased abundance of 8-Hydroxy-2'-Deoxyguanosine, in Liver, Cell Line, Tumor (PMID 35809665)
- [arsenite results in increased DNA modification] which results in increased abundance of 8-Hydroxy-2'-Deoxyguanosine, in HaCaT Cells (PMID 29572906)
- [Asbestos results in increased DNA modification] which results in increased abundance of 8-Hydroxy-2'-Deoxyguanosine, in Blood, Lymphocytes (PMID 21543585)
- baicalin inhibits the reaction [[Rotenone results in increased DNA modification] which results in increased abundance of 8-Hydroxy-2'-Deoxyguanosine], in THP-1 Cells (PMID 36446982)
- [Benzo(a)pyrene results in increased DNA modification] which results in increased abundance of 8-Hydroxy-2'-Deoxyguanosine, in A549 Cells (PMID 28457874)
- [Biofuels results in increased DNA modification] which results in increased abundance of 8-Hydroxy-2'-Deoxyguanosine, in A549 Cells (PMID 28457874)
- [bisindolylmaleimide I inhibits the reaction [Glucose results in increased DNA modification]] which results in increased abundance of 8-Hydroxy-2'-Deoxyguanosine, in Human Umbilical Vein Endothelial Cells, Cells, Cultured (PMID 16285992)
- [Cadmium Chloride results in increased DNA modification] which results in increased abundance of 8-Hydroxy-2'-Deoxyguanosine, in HeLa Cells (PMID 25111876)
- [Cadmium Chloride results in increased DNA modification] which results in increased abundance of 8-Hydroxy-2'-Deoxyguanosine, in Hep G2 Cells (PMID 25111876)
- [Chlorpyrifos results in increased DNA modification] which results in increased abundance of 8-Hydroxy-2'-Deoxyguanosine, in Lung, Cell Line, Tumor (PMID 33078895)
- [Cisplatin results in increased DNA modification] which results in increased abundance of 8-Hydroxy-2'-Deoxyguanosine, in Ovary, Cell Line, Tumor (PMID 24999622)
- [[Copper co-treated with [arsenic trichloride results in increased abundance of Arsenic]] results in increased DNA modification] which results in increased abundance of 8-Hydroxy-2'-Deoxyguanosine, in Liver, Cell Line, Tumor (PMID 35809665)
- [Copper results in increased DNA modification] which results in increased abundance of 8-Hydroxy-2'-Deoxyguanosine, in Liver, Cell Line, Tumor (PMID 35809665)
- [Dust results in increased DNA modification] which results in increased abundance of 8-Hydroxy-2'-Deoxyguanosine, in Epithelium, Corneal, Cells, Cultured (PMID 27131017)
- epigallocatechin gallate promotes the reaction [[arsenite results in increased DNA modification] which results in increased abundance of 8-Hydroxy-2'-Deoxyguanosine], in HaCaT Cells (PMID 29572906)
- Folic Acid inhibits the reaction [[Arsenic results in increased DNA modification] which results in increased abundance of 8-Hydroxy-2'-Deoxyguanosine], in Lymphocytes, Cell Line (PMID 35490796)
- [Fuel Oils results in increased DNA modification] which results in increased abundance of 8-Hydroxy-2'-Deoxyguanosine, in A549 Cells (PMID 28457874)
- [furan results in increased DNA modification] which results in increased abundance of 8-Hydroxy-2'-Deoxyguanosine, in Hepatocytes, Cells, Cultured (PMID 32544017)
- [gentiopicroside affects DNA modification] which results in decreased abundance of 8-Hydroxy-2'-Deoxyguanosine, in Leukocytes, Mononuclear (PMID 38852899)
- [Ginsenosides metabolite results in decreased DNA modification] which results in decreased abundance of 8-Hydroxy-2'-Deoxyguanosine, in Sertoli Cells, Cell Line (PMID 30965081)
- [Glucose results in increased DNA modification] which results in increased abundance of 8-Hydroxy-2'-Deoxyguanosine, in Human Umbilical Vein Endothelial Cells, Cells, Cultured (PMID 16285992)
- [Glucose results in increased DNA modification] which results in increased abundance of 8-Hydroxy-2'-Deoxyguanosine, in Retina, Endothelial Cells (PMID 20524146)
- [Glucose results in increased DNA modification] which results in increased abundance of 8-Hydroxy-2'-Deoxyguanosine, in Kidney Glomerulus, Endothelial Cells (PMID 34464088)
- [Hydrogen Peroxide results in increased DNA modification] which results in increased abundance of 8-Hydroxy-2'-Deoxyguanosine, in Fibroblasts, Cells, Cultured (PMID 28285367)
- [Ivermectin results in increased DNA modification] which results in increased abundance of 8-Hydroxy-2'-Deoxyguanosine, in Bone and Bones, Cell Line, Tumor (PMID 36503300)
- [Lead results in increased DNA modification] which results in increased abundance of 8-Hydroxy-2'-Deoxyguanosine, in Microglia, Cell Line, Transformed (PMID 38700421)
- [Lipopolysaccharides results in increased DNA modification] which results in increased abundance of 8-Hydroxy-2'-Deoxyguanosine, in Pancreatic Ducts, Epithelial Cells, Cell Line, Tumor (PMID 22575522)
- [Lipopolysaccharides results in increased DNA modification] which results in increased abundance of 8-Hydroxy-2'-Deoxyguanosine, in Urinary Bladder, Epithelial Cells, Cell Line, Tumor (PMID 38009396)
- [malealdehyde results in increased DNA modification] which results in increased abundance of 8-Hydroxy-2'-Deoxyguanosine, in Hepatocytes, Cells, Cultured (PMID 32544017)
- [manganese(III)-tetrakis(4-benzoic acid)porphyrin inhibits the reaction [Glucose results in increased DNA modification]] which results in increased abundance of 8-Hydroxy-2'-Deoxyguanosine, in Human Umbilical Vein Endothelial Cells, Cells, Cultured (PMID 16285992)
- manganese(III)-tetrakis(4-benzoic acid)porphyrin inhibits the reaction [[Glucose results in increased DNA modification] which results in increased abundance of 8-Hydroxy-2'-Deoxyguanosine], in Retina, Endothelial Cells (PMID 20524146)
- [Mannitol inhibits the reaction [Glucose results in increased DNA modification]] which results in increased abundance of 8-Hydroxy-2'-Deoxyguanosine, in Human Umbilical Vein Endothelial Cells, Cells, Cultured (PMID 16285992)
- [[monobutyl phthalate co-treated with Ginsenosides metabolite] results in decreased DNA modification] which results in decreased abundance of 8-Hydroxy-2'-Deoxyguanosine, in Sertoli Cells, Cell Line (PMID 30965081)
- [monobutyl phthalate results in decreased DNA modification] which results in decreased abundance of 8-Hydroxy-2'-Deoxyguanosine, in Sertoli Cells, Cell Line (PMID 30965081)
- [Monocrotophos results in increased DNA modification] which results in increased abundance of 8-Hydroxy-2'-Deoxyguanosine, in Lung, Cell Line, Tumor (PMID 33078895)
- [[N-(oxo-5,6-dihydrophenanthridin-2-yl)-N,N-dimethylacetamide hydrochloride affects the susceptibility to Cisplatin] which results in decreased DNA modification] which results in decreased abundance of 8-Hydroxy-2'-Deoxyguanosine, in Kidney Tubules, Proximal, Epithelial Cells, Cell Line, Transformed (PMID 27722009)
- [Oxygen deficiency affects DNA modification] which results in decreased abundance of 8-Hydroxy-2'-Deoxyguanosine, in Embryonic Stem Cells, Cells, Cultured (PMID 38909692)
- Oxygen deficiency promotes the reaction [[potassium bromate results in increased DNA modification] which results in increased abundance of 8-Hydroxy-2'-Deoxyguanosine], in Colon, Cell Line, Tumor (PMID 25030372)
- [Paraquat results in increased DNA modification] which results in increased abundance of 8-Hydroxy-2'-Deoxyguanosine, in Prostate, Cell Line, Tumor (PMID 26468117)
- [Porphyrins results in increased DNA modification] which results in increased abundance of 8-Hydroxy-2'-Deoxyguanosine, in Prostate, Cell Line, Tumor (PMID 26468117)
- [potassium bromate results in increased DNA modification] which results in increased abundance of 8-Hydroxy-2'-Deoxyguanosine, in Colon, Cell Line, Tumor (PMID 25030372)
- Quercetin inhibits the reaction [[Cisplatin results in increased DNA modification] which results in increased abundance of 8-Hydroxy-2'-Deoxyguanosine], in Ovary, Cell Line, Tumor (PMID 24999622)
- [Quinacrine results in increased DNA modification] which results in increased abundance of 8-Hydroxy-2'-Deoxyguanosine, in Brain, Cell Line, Tumor (PMID 35724837)
- [Rotenone results in increased DNA modification] which results in increased abundance of 8-Hydroxy-2'-Deoxyguanosine, in THP-1 Cells (PMID 36446982)
- S-Adenosylmethionine inhibits the reaction [[Arsenic results in increased DNA modification] which results in increased abundance of 8-Hydroxy-2'-Deoxyguanosine], in Lymphocytes, Cell Line (PMID 35490796)
- [[SIRT3 protein affects the susceptibility to Cisplatin] which results in decreased DNA modification] which results in decreased abundance of 8-Hydroxy-2'-Deoxyguanosine, in Kidney Tubules, Proximal, Epithelial Cells, Cell Line, Transformed (PMID 27722009)
- SIRT3 protein promotes the reaction [[[N-(oxo-5,6-dihydrophenanthridin-2-yl)-N,N-dimethylacetamide hydrochloride affects the susceptibility to Cisplatin] which results in decreased DNA modification] which results in decreased abundance of 8-Hydroxy-2'-Deoxyguanosine], in Kidney Tubules, Proximal, Epithelial Cells, Cell Line, Transformed (PMID 27722009)
- [swertiamarin affects DNA modification] which results in decreased abundance of 8-Hydroxy-2'-Deoxyguanosine, in Leukocytes, Mononuclear (PMID 38852899)
- Telmisartan inhibits the reaction [[Glucose results in increased DNA modification] which results in increased abundance of 8-Hydroxy-2'-Deoxyguanosine], in Kidney Glomerulus, Endothelial Cells (PMID 34464088)
- [Thenoyltrifluoroacetone inhibits the reaction [Glucose results in increased DNA modification]] which results in increased abundance of 8-Hydroxy-2'-Deoxyguanosine, in Human Umbilical Vein Endothelial Cells, Cells, Cultured (PMID 16285992)
- Thenoyltrifluoroacetone inhibits the reaction [[Glucose results in increased DNA modification] which results in increased abundance of 8-Hydroxy-2'-Deoxyguanosine], in Retina, Endothelial Cells (PMID 20524146)
- Thimerosal promotes the reaction [[Aluminum Hydroxide results in increased DNA modification] which results in increased abundance of 8-Hydroxy-2'-Deoxyguanosine], in Neurons, Cell Line, Tumor (PMID 36411272)
- [Triclosan results in increased DNA modification] which results in increased abundance of 8-Hydroxy-2'-Deoxyguanosine, in Hep G2 Cells (PMID 26970259)
- [Vehicle Emissions results in increased DNA modification] which results in increased abundance of 8-Hydroxy-2'-Deoxyguanosine, in A549 Cells (PMID 28457874)
- [4-imino-1,3-diazabicyclo(3.1.0)hexan-2-one results in increased abundance of 8-Hydroxy-2'-Deoxyguanosine] which results in increased positive regulation of apoptotic process, in Tumor Cells, Cultured (PMID 10930529)
- [Ivermectin results in increased reactive oxygen species metabolic process] which results in increased abundance of 8-Hydroxy-2'-Deoxyguanosine, in Bone and Bones, Cell Line, Tumor (PMID 36503300)
- [Quinacrine affects reactive oxygen species metabolic process] which results in increased abundance of 8-Hydroxy-2'-Deoxyguanosine, in Brain, Cell Line, Tumor (PMID 35724837)
- [Polycyclic Aromatic Hydrocarbons results in increased abundance of 8-Hydroxy-2'-Deoxyguanosine] which results in decreased respiratory system process, in Lung (PMID 32616062)
- [[Endocrine Disruptors results in increased abundance of bisphenol A] which affects response to oxidative stress] which affects the abundance of 8-Hydroxy-2'-Deoxyguanosine, in Urine (PMID 34619205)
- [[Endocrine Disruptors results in increased abundance of bisphenol F] which affects response to oxidative stress] which affects the abundance of 8-Hydroxy-2'-Deoxyguanosine, in Urine (PMID 34619205)
- [[Endocrine Disruptors results in increased abundance of Triclosan] which affects response to oxidative stress] which affects the abundance of 8-Hydroxy-2'-Deoxyguanosine, in Urine (PMID 34619205)
- [ethyl-p-hydroxybenzoate results in increased response to stress] which results in increased abundance of 8-Hydroxy-2'-Deoxyguanosine, in Urine (PMID 23727995)
- [Air Pollutants, Occupational results in increased response to xenobiotic stimulus] which results in increased abundance of 8-Hydroxy-2'-Deoxyguanosine, in Serum (PMID 25495528)
- [sodium arsenite results in decreased UV-damage excision repair] which results in increased abundance of 8-Hydroxy-2'-Deoxyguanosine, in Keratinocytes, Cells, Cultured (PMID 28552776)
- Zinc inhibits the reaction [[sodium arsenite results in decreased UV-damage excision repair] which results in increased abundance of 8-Hydroxy-2'-Deoxyguanosine], in Keratinocytes, Cells, Cultured (PMID 28552776)
